HMGCL: pathway-derived functional interactions
Reactome functional interaction network. Organism: Homo sapiens.

- HMGCL is functionally linked, without direction, to [same complex, shared input] PEX10, PEX12, PEX13, PEX14, PEX2, PEX5.